Curated chemical-gene interactions, Comparative Toxicogenomics Database
Organism: Bos taurus

The compound results in increased expression of mRNA:
- PENK (PMID 2229066)

Effects on cell and tissue processes:
- Cycloheximide inhibits the reaction [ethyl 5-amino-6,7,8,9-tetrahydro-2-methyl-4-phenylbenzo(1,8)naphthyridine-3-carboxylate inhibits the reaction [the compound results in increased cell death]], in Adrenal Medulla, Chromaffin Cells, Cells, Cultured (PMID 15111641)
- ethyl 2-amino-6-bromo-4-(1-cyano-2-ethoxy-2-oxoethyl)-4H-chromene-3-carboxylate inhibits the reaction [ethyl 5-amino-6,7,8,9-tetrahydro-2-methyl-4-phenylbenzo(1,8)naphthyridine-3-carboxylate inhibits the reaction [the compound results in increased cell death]], in Adrenal Medulla, Chromaffin Cells, Cells, Cultured (PMID 15111641)
- ethyl 5-amino-6,7,8,9-tetrahydro-2-methyl-4-phenylbenzo(1,8)naphthyridine-3-carboxylate inhibits the reaction [the compound results in increased cell death], in Adrenal Medulla, Chromaffin Cells, Cells, Cultured (PMID 15111641)
- the compound results in increased cell death, in Adrenal Medulla, Chromaffin Cells, Cells, Cultured (PMID 15111641)

Compound: Veratridine (MeSH D014701)
